FMN biosynthesis in Pyrobaculum calidifontis (strain DSM 21063 / JCM 11548 / VA1)

Class: Cofactor biosynthesis

Sub-pathway: FMN from riboflavin (CTP route)
Step 1 of 1: Riboflavin kinase, gene ribK (Pcal_1071), UniProt A3MV29, EC 2.7.1.161
  riboflavin + CTP = CDP + FMN + H(+) [RHEA:25021]
  Cofactors: Mg(2+)
